arylformamidase
KEGG ortholog K07130
Symbol: kynB
EC: 3.5.1.9

[Reactions catalysed]
Formylanthranilate + H2O <=> Formate + Anthranilate (R00988)
L-Formylkynurenine + H2O <=> Formate + L-Kynurenine (R01959)
5-Hydroxy-N-formylkynurenine + H2O <=> 5-Hydroxykynurenine + Formate (R04911)

[Pathways]
Tryptophan metabolism (map00380)
Glyoxylate and dicarboxylate metabolism (map00630)
Metabolic pathways (map01100)
Biosynthesis of cofactors (map01240)

[Modules]
Tryptophan metabolism, tryptophan => kynurenine => 2-aminomuconate (M00038)
NAD biosynthesis, tryptophan => quinolinate => NAD (M00912)

[Functional classification]
Enzymes > 3. Hydrolases > 3.5  Acting on carbon-nitrogen bonds, other than peptide bonds > 3.5.1  In linear amides > 3.5.1.9  arylformamidase

[Genes in model organisms]
Pseudomonas aeruginosa PAO1: kynB
Synechocystis sp. PCC 6803: slr2121

[Cross-references]
COG: COG1878
GO: 0004061

[References]
Kurnasov O et al. Aerobic tryptophan degradation pathway in bacteria: novel kynurenine formamidase. FEMS Microbiol Lett 227:219-27 (2003) doi:10.1016/S0378-1097(03)00684-0
